Pathway figure: Integrated Transcriptomic and Metabolomic Analysis of Five Panax ginseng Cultivars Reveals the Dynamics of Ginsenoside Biosynthesis
Paper: Integrated Transcriptomic and Metabolomic Analysis of Five Panax ginseng Cultivars Reveals the Dynamics of Ginsenoside Biosynthesis. Yun Sun Lee, et al. Front Plant Sci. 2017;8:1048. PMC5474932, F1
Automatic matches of the figure's words to Homo sapiens gene names (unchecked): MVK, MVP, IPMK, KLHL27, LSS, BAS, ARAF

Caption: Schematic representation of the ginsenoside biosynthetic pathway in Panax ginseng; AACT, acetoacetyl CoA transferase; CAS, cycloartenol synthase; DMAPP, dimethylallyl diphosphate; DDS, dammarenediol synthase; DXP, 1-deoxy-D-xylulose 5-phosphate; DXR, 1-deoxy-D-xylulose 5-phosphate reductoisomerase; DXS, 1-deoxy-D-xylulose-5-phosphate synthase; FPP, farnesyl diphosphate; FPPS, farnesyl diphosphate synthase; GAP, glyceraldehyde 3-phosphate; HMGR, HMG-CoA reductase; HMGS, HMG-CoA synthase; IDI, isopentenyl-diphosphate delta-isomerase; IPP, isopentenyl diphosphate; LSS, lanosterol synthase; MEP, 2-C-methyl-D-erythritol 4-phosphate; MVK, mevalonate kinase; MVA, mevalonic acid; MDD, mevalonate diphosphate decarboxylase; MVP, mevalonic acid 5-phosphate; MVPP, 5-diphosphomevalonate; PMK, phosphomevalonate kinase; PPDS, protopanaxadiol synthase; PPTS, protopanaxatriol synthase; SQE, squalene epoxidase; SQS, squalene synthase; β-AS, β-amyrin synthase.
